Organism: Escherichia coli (strain SMS-3-5 / SECEC)

Sub-pathway: L-serine from 3-phospho-D-glycerate
Step 2 of 3: Phosphoserine aminotransferase, gene serC (EcSMS35_2214), UniProt B1LJV7, EC 2.6.1.52
  O-phospho-L-serine + 2-oxoglutarate = 3-phosphooxypyruvate + L-glutamate [RHEA:14329]
  4-(phosphooxy)-L-threonine + 2-oxoglutarate = (R)-3-hydroxy-2-oxo-4-phosphooxybutanoate + L-glutamate [RHEA:16573]
  Cofactors: pyridoxal 5'-phosphate
  Location: Cytoplasm
  Function: Catalyzes the reversible conversion of 3-phosphohydroxypyruvate to phosphoserine and of 3-hydroxy-2-oxo-4-phosphonooxybutanoate to phosphohydroxythreonine.
  Evidence for the pathway: by sequence model

Pathway: L-serine biosynthesis (amino-acid biosynthesis) in Escherichia coli (strain SMS-3-5 / SECEC).
